Regulon: FdsR regulon
Organism: Bordetella bronchiseptica RB50
Source: RegPrecise 3
Regulator type: Transcription factor
Regulation mode: repressor (activator)
Size: 7 genes in 2 operons
Method: comparative genomics reconstruction; positions are relative to the first gene's start codon
Biological process: Formate oxydation
Effector: Formate
Regulator family: ModE
Regulator locus tag: BB1324
Regulog: FdsR - Alcaligenaceae

Regulated operons:
- fdsG-fdsB-fdsA-fdsC-fdsD. Sites: ATATGTCATTTATTTCTTAT at -158 (score 5.6); ATATGTACTGAATAACATAT at -81 (score 6.1). Genes: fdsG (BB1323): NAD-dependent formate dehydrogenase (EC 1.2.1.2), gamma subunit; fdsB (BB1322): NAD-dependent formate dehydrogenase (EC 1.2.1.2), beta subunit; fdsA (BB1321): NAD-dependent formate dehydrogenase (EC 1.2.1.2), alpha subunit; fdsC (BB1320): NAD-dependent formate dehydrogenase (EC 1.2.1.2), accessory protein; fdsD (BB1319): NAD-dependent formate dehydrogenase (EC 1.2.1.2), delta subunit.
- fdsR-moaA. Site: ATATGTTATTCAGTACATAT at -88 (score 6.1). Genes: fdsR (BB1324): Formate dehydrogenase transcriptional regulator FdsR, ModE family; moaA (BB1325): Molybdenum cofactor biosynthesis protein MoaA.
